Sesquiterpenoid and triterpenoid biosynthesis

ModelSEED model template for Gram-positive bacteria, version 7. Each reaction is followed by the functional roles that bring it into a model.

Farnesyldiphosphate => PPi + H+ + Pentalenene (rxn01656; conditional)
Farnesyldiphosphate => PPi + H+ + Trichodiene (rxn01657; conditional)
Farnesyldiphosphate => PPi + H+ + Aristolochene (rxn01658; conditional)
Farnesyldiphosphate => PPi + H+ + (+)-delta-Cadinene (rxn01661; conditional)
H2O + Supraene <=> Tetrahymanol (rxn02064; conditional)
2-trans,6-trans-Farnesol <=> 2-cis,6-trans-Farnesol (rxn02338; conditional)
Squalene 2,3-oxide <=> Lupeol (rxn04327; conditional)
Squalene 2,3-oxide <=> beta-Amyrin (rxn04330; conditional)
Squalene 2,3-oxide <=> alpha-Amyrin (rxn04332; conditional)
Farnesyldiphosphate => PPi + H+ + Vetispiradiene (rxn04379; conditional)
Supraene <=> Diploptene (rxn05070; conditional)
H2O + Supraene <=> 22-Hopanol (rxn05071; conditional)
Farnesyldiphosphate => PPi + H+ + Amorpha-4,11-diene (rxn07446; conditional)
H2O + Farnesyldiphosphate => PPi + H+ + Germacradienol (rxn07462; conditional)
Farnesyldiphosphate => PPi + H+ + (-)-Germacrene D (rxn07463; conditional)
Farnesyldiphosphate => PPi + H+ + (+)-Germacrene A (rxn07464; conditional)
Farnesyldiphosphate => PPi + H+ + epi-Isozizaene (rxn07621; conditional)
H2O + Farnesyldiphosphate => PPi + H+ + Nerolidol (rxn11885; conditional)
Farnesyldiphosphate => PPi + H+ + Humulene (rxn12056; conditional)
Farnesyldiphosphate => PPi + H+ + gamma-Humulene (rxn12181; conditional)
Farnesyldiphosphate => PPi + H+ + Caryophyllene (rxn12182; conditional)
Farnesyldiphosphate => PPi + H+ + Longifolene (rxn12183; conditional)
Farnesyldiphosphate => PPi + H+ + Germacrene B (rxn12186; conditional)
Farnesyldiphosphate => PPi + H+ + beta-Selinene (rxn12187; conditional)
Farnesyldiphosphate => PPi + H+ + (+)-Valencene (rxn14163; conditional)
Farnesyldiphosphate => PPi + H+ + beta-Farnesene (rxn14215; conditional)
H2O + Farnesyldiphosphate => PPi + H+ + Levomenol (rxn14233; conditional)
Farnesyldiphosphate => PPi + H+ + alpha-Farnesene (rxn14294; conditional)